MNXR197593: UDP-alpha-D-glucose:pelargonidin-3-O-beta-D-sambubioside 5-O-glucosyltransferase

Reaction: UDP + Pelargonidin 5-O-beta-D-glucoside 3-O-beta-D-sambubioside + H(+) = UDP-alpha-D-glucose + Pelargonidin 3-O-beta-D-sambubioside
Mass and charge balanced.

The same reaction in each source database:
- ModelSEED rxn40133 (UDP-alpha-D-glucose:pelargonidin-3-O-beta-D-sambubioside 5-O-glucosyltransferase): UDP-glucose + Pelargonidin 3-O-beta-D-sambubioside = UDP + Pelargonidin 5-O-beta-D-glucoside 3-O-beta-D-sambubioside
- ModelSEED rxn42159: UDP-glucose + cpd34919 = UDP + pelargonidin 3-sambubioside-5-glucoside
